yycCB
Bacillus subtilis 168, DBTBS 4.1

Genes
Genes Synonyms Direction Genome position Function COG ID
yycC
+ 4159577..4159717

 
yycB
+ 4159790..4160998 COG2807P

Operon evidence: Northern blotting (1.4 kb transcript)
Reference: Yoshida K, et al. (2003)
Comments: Northern blotting results in BSORF show a yycB-yycA transcript and a monocistronic yycB transcript

Promoters

Binding factor Regulation Location Absolute position Binding seq.(cis-element) Experimental evidence
TnrA Negative ND 4159511..4159527 TGTGACATCTTCTTACA Yoshida K, et al. (2003): AR HM GS

Terminator

Terminator sequence Absolute position Position from stop codon Free energy [kcal/mol] Downstream of
ATAAAGCGGGGAAGATATCTCCGCTTTTTTCTTTGAATA
     >>>>>>>     <<<<<<<
4161000..4161018
2..20
-12.9
yycB
